# 6-aminohexanoate aminotransferase
EC 2.6.1.116
Class: Transferases > Transferring nitrogenous groups > Transaminases
Systematic name: 6-aminohexanoate:2-oxogutarate aminotransferase
Also called: nylD (gene name)

Reaction:
* 6-aminohexanoate + 2-oxoglutarate = 6-oxohexanoate + L-glutamate

Reactions in KEGG:
* 6-Aminohexanoate + 2-Oxoglutarate <=> Adipate semialdehyde + L-Glutamate (R05507)

Substrates:
* 6-aminohexanoate; 2-oxoglutarate

Products:
* 6-oxohexanoate; L-glutamate

Pathways:
* Caprolactam degradation (map00930)
* Metabolic pathways (map01100)
* Microbial metabolism in diverse environments (map01120)

Comment:
* The enzyme, characterized from the bacterium Arthrobacter sp. KI72, participates in the degradation of nylon-6. Glyoxylate can serve as an alternative amino group acceptor with similar efficiency.

History:
* EC 2.6.1.116 created 2019

References:
* Takehara I et al. Metabolic pathway of 6-aminohexanoate in the nylon oligomer-degrading bacterium Arthrobacter sp. KI72: identification of the enzymes responsible for the conversion of 6-aminohexanoate to adipate. Appl Microbiol Biotechnol 102:801-814 (2018) PMID:29188330
